MNXR109957: N-acetylglucosaminyl-proteoglycan 4-beta-glucuronosyltransferase

Reaction: UDP (MNXM1102130) + G00163 (MNXM9333) = UDP-D-glucuronate (MNXM1104892) + G00162 (MNXM730639)
Not balanced or not checked.
EC numbers: 2.4.1.225 (N-acetylglucosaminyl-proteoglycan 4-beta-glucuronosyltransferase)

The same reaction in each source database:
- KEGG R05935: UDP-D-glucuronate + G00162 <=> UDP + G00163
